Arsenic (part 8 of 8)
Mus musculus, Comparative Toxicogenomics Database, MeSH D001151

- [[sodium arsenite results in increased abundance of Arsenic] which affects nitric oxide metabolic process] which results in increased secretion of Nitric Oxide, in Brain, Microglia (PMID 35351628)
- Glutathione inhibits the reaction [[sodium arsenite results in increased abundance of Arsenic] which results in decreased nucleus organization], in Liver (PMID 36689145)
- [sodium arsenite results in increased abundance of Arsenic] which results in decreased nucleus organization, in Liver (PMID 36689145)
- [[sodium arsenite results in increased abundance of Arsenic] which results in increased P-body assembly] which results in increased P-body, in Microglia, Cell Line (PMID 34952004)
- [[sodium arsenite results in increased abundance of Arsenic] which results in increased P-body assembly] which results in increased P-body, in Microglia (PMID 34952004)
- TNRC6A protein affects the reaction [[[sodium arsenite results in increased abundance of Arsenic] which results in increased P-body assembly] which results in increased P-body], in Microglia, Cell Line (PMID 34952004)
- [sodium arsenite results in increased abundance of Arsenic] which results in increased P-body assembly, in Microglia, Cell Line (PMID 34952004)
- [sodium arsenite results in increased abundance of Arsenic] which results in increased P-body assembly, in Microglia (PMID 34952004)
- Arsenic affects peptide metabolic process, in Serum (PMID 37888683)
- [Arsenic affects peptide metabolic process] which results in decreased abundance of cysteine-glutathione disulfide, in Serum (PMID 37888683)
- [Arsenic affects peptide metabolic process] which results in decreased abundance of gamma-glutamylglutamine, in Serum (PMID 37888683)
- [Arsenic affects peptide metabolic process] which results in increased abundance of alanylproline, in Serum (PMID 37888683)
- [Arsenic affects peptide metabolic process] which results in increased abundance of Aspartame, in Serum (PMID 37888683)
- [Arsenic affects peptide metabolic process] which results in increased abundance of leucylleucine analog, in Serum (PMID 37888683)
- GW 4064 inhibits the reaction [[Arsenic affects peptide metabolic process] which results in decreased abundance of cysteine-glutathione disulfide], in Serum (PMID 37888683)
- GW 4064 inhibits the reaction [[Arsenic affects peptide metabolic process] which results in decreased abundance of gamma-glutamylglutamine], in Serum (PMID 37888683)
- GW 4064 inhibits the reaction [[Arsenic affects peptide metabolic process] which results in increased abundance of alanylproline analog], in Serum (PMID 37888683)
- GW 4064 inhibits the reaction [[Arsenic affects peptide metabolic process] which results in increased abundance of Aspartame], in Serum (PMID 37888683)
- GW 4064 inhibits the reaction [[Arsenic affects peptide metabolic process] which results in increased abundance of leucylleucine analog], in Serum (PMID 37888683)
- [sodium arsenite results in increased abundance of Arsenic] which results in increased phagocytosis, in Brain, Microglia (PMID 35777461)
- Minocycline affects the reaction [[sodium arsenite results in increased abundance of Arsenic] which results in increased phagocytosis, engulfment], in Brain, Microglia (PMID 35351628)
- [sodium arsenite results in increased abundance of Arsenic] which results in increased phagocytosis, engulfment, in Brain, Microglia (PMID 35351628)
- [sodium arsenite results in increased abundance of Arsenic] which results in increased phosphoenolpyruvate carboxykinase activity, in Liver (PMID 32226249)
- [sodium arsenate results in increased abundance of Arsenic] which affects phospholipid metabolic process, in Serum (PMID 37759824)
- [[sodium arsenate results in increased abundance of Arsenic] which affects phospholipid metabolic process] which affects the abundance of Lysophosphatidylcholines, in Serum (PMID 37759824)
- [sodium arsenite results in increased abundance of Arsenic] which results in decreased plasma membrane organization, in Leydig Cells, Cell Line (PMID 35714946)
- [sodium arsenite results in increased abundance of Arsenic] which results in decreased plasma membrane organization, in Sertoli Cells, Cell Line (PMID 35714946)
- Arsenic results in increased positive regulation of cell size, in Adipose Tissue, White, Adipocytes, Cells, Cultured (PMID 39098089)
- Arsenic results in increased positive regulation of reactive oxygen species biosynthetic process, in Myoblasts, Cell Line, Mitochondria (PMID 32159786)
- [[Particulate Matter results in increased abundance of Arsenic] which results in increased positive regulation of reactive oxygen species biosynthetic process] which results in increased abundance of Reactive Oxygen Species, in RAW 264.7 Cells (PMID 32007923)
- RTKI cpd inhibits the reaction [Arsenic results in increased positive regulation of reactive oxygen species biosynthetic process], in Myoblasts, Cell Line, Mitochondria (PMID 32159786)
- Arsenic results in increased protein O-linked glycosylation, in Liver (PMID 38734222)
- biochanin A inhibits the reaction [[sodium arsenite results in increased abundance of Arsenic] which results in increased protein oxidation], in Liver (PMID 33410021)
- biochanin A inhibits the reaction [[sodium arsenite results in increased abundance of Arsenic] which results in increased protein oxidation], in Brain (PMID 33410021)
- epigallocatechin gallate inhibits the reaction [[sodium arsenite results in increased abundance of Arsenic] which results in increased protein oxidation], in Lung (PMID 33410021)
- epigallocatechin gallate inhibits the reaction [[sodium arsenite results in increased abundance of Arsenic] which results in increased protein oxidation], in Brain (PMID 33410021)
- Phloretin inhibits the reaction [[sodium arsenite results in increased abundance of Arsenic] which results in increased protein oxidation], in Testis (PMID 33410021)
- Phloretin inhibits the reaction [[sodium arsenite results in increased abundance of Arsenic] which results in increased protein oxidation], in Brain (PMID 33410021)
- [[sodium arsenite results in increased abundance of Arsenic] which co-treated with biochanin A] results in decreased protein oxidation, in Kidney (PMID 33410021)
- [sodium arsenite results in increased abundance of Arsenic] which results in increased protein oxidation, in Liver (PMID 33410021)
- [sodium arsenite results in increased abundance of Arsenic] which results in increased protein oxidation, in Lung (PMID 33410021)
- [sodium arsenite results in increased abundance of Arsenic] which results in increased protein oxidation, in Testis (PMID 33410021)
- [sodium arsenite results in increased abundance of Arsenic] which results in increased protein oxidation, in Brain (PMID 33410021)
- Arsenic results in increased reactive oxygen species biosynthetic process, in Lung (PMID 29741077)
- Dietary Fats inhibits the reaction [Arsenic results in increased reactive oxygen species biosynthetic process], in Lung (PMID 29741077)
- Arsenic results in increased reactive oxygen species metabolic process, in Hepatocytes, Cells, Cultured, Intracellular Space (PMID 36117518)
- [Arsenic results in increased reactive oxygen species metabolic process] which results in increased abundance of Reactive Oxygen Species, in Hepatocytes, Cells, Cultured, Intracellular Space (PMID 36117518)
- bafilomycin A inhibits the reaction [[Arsenic results in increased reactive oxygen species metabolic process] which results in increased abundance of Reactive Oxygen Species], in Hepatocytes, Cells, Cultured, Intracellular Space (PMID 36117518)
- Chloroquine promotes the reaction [[Arsenic results in increased reactive oxygen species metabolic process] which results in increased abundance of Reactive Oxygen Species], in Hepatocytes, Cells, Cultured, Intracellular Space (PMID 36117518)
- Cyclosporine inhibits the reaction [[Arsenic results in increased reactive oxygen species metabolic process] which results in increased abundance of Reactive Oxygen Species], in Hepatocytes, Cells, Cultured, Intracellular Space (PMID 36117518)
- diphenyliodonium inhibits the reaction [[Arsenic results in increased reactive oxygen species metabolic process] which results in increased abundance of Reactive Oxygen Species], in Hepatocytes, Cells, Cultured, Intracellular Space (PMID 36117518)
- epigallocatechin gallate inhibits the reaction [[[sodium arsenite results in increased abundance of Arsenic] which affects reactive oxygen species metabolic process] which results in increased abundance of Reactive Oxygen Species], in Lymphocytes, Intracellular Space (PMID 31350662)
- Minocycline inhibits the reaction [[[sodium arsenite results in increased abundance of Arsenic] which affects reactive oxygen species metabolic process] which results in increased abundance of Reactive Oxygen Species], in Brain, Microglia (PMID 35351628)
- salvianolic acid A inhibits the reaction [[[sodium arsenite results in increased abundance of Arsenic] which results in increased reactive oxygen species metabolic process] which results in increased abundance of Reactive Oxygen Species], in Kidney (PMID 37879473)
- [sodium arsenite results in increased abundance of Arsenic] which affects reactive oxygen species metabolic process, in Lymphocytes, Intracellular Space (PMID 31350662)
- [sodium arsenite results in increased abundance of Arsenic] which affects reactive oxygen species metabolic process, in Leydig Cells, Cell Line (PMID 35714946)
- [sodium arsenite results in increased abundance of Arsenic] which affects reactive oxygen species metabolic process, in Sertoli Cells, Cell Line (PMID 35714946)
- [sodium arsenite results in increased abundance of Arsenic] which affects reactive oxygen species metabolic process, in Brain, Microglia (PMID 35351628, 35777461)
- [[sodium arsenite results in increased abundance of Arsenic] which affects reactive oxygen species metabolic process] which results in increased abundance of Hydrogen Peroxide, in Leydig Cells, Cell Line (PMID 35714946)
- [[sodium arsenite results in increased abundance of Arsenic] which affects reactive oxygen species metabolic process] which results in increased abundance of Hydrogen Peroxide, in Sertoli Cells, Cell Line (PMID 35714946)
- [[sodium arsenite results in increased abundance of Arsenic] which affects reactive oxygen species metabolic process] which results in increased abundance of Hydroxyl Radical, in Leydig Cells, Cell Line (PMID 35714946)
- [[sodium arsenite results in increased abundance of Arsenic] which affects reactive oxygen species metabolic process] which results in increased abundance of Hydroxyl Radical, in Sertoli Cells, Cell Line (PMID 35714946)
- [[sodium arsenite results in increased abundance of Arsenic] which affects reactive oxygen species metabolic process] which results in increased abundance of Reactive Oxygen Species, in Lymphocytes, Intracellular Space (PMID 31350662)
- [[sodium arsenite results in increased abundance of Arsenic] which affects reactive oxygen species metabolic process] which results in increased abundance of Reactive Oxygen Species, in Brain, Microglia (PMID 35351628, 35777461)
- [sodium arsenite results in increased abundance of Arsenic] which results in increased reactive oxygen species metabolic process, in Kidney (PMID 37879473)
- [[sodium arsenite results in increased abundance of Arsenic] which results in increased reactive oxygen species metabolic process] which results in increased abundance of Reactive Oxygen Species, in Kidney (PMID 37879473)
- [Sodium Fluoride results in increased abundance of Fluorides] promotes the reaction [[[sodium arsenite results in increased abundance of Arsenic] which affects reactive oxygen species metabolic process] which results in increased abundance of Hydroxyl Radical], in Leydig Cells, Cell Line (PMID 35714946)
- [sodium arsenite results in increased abundance of Arsenic] which affects regulation of collagen fibril organization, in Intestine, Small, Mucous Membrane (PMID 38310360)
- [sodium arsenite results in increased abundance of Arsenic] which affects regulation of defense response to virus by host, in Lung, Macrophages (PMID 32514536)
- [sodium arsenite results in increased abundance of Arsenic] which affects regulation of defense response to virus by host, in Lung, Neutrophils (PMID 32514536)
- [sodium arsenite results in increased abundance of Arsenic] which affects regulation of defense response to virus by host, in Lung, Killer Cells, Natural (PMID 32514536)
- [sodium arsenite results in increased abundance of Arsenic] which affects regulation of defense response to virus by host, in Lung, Macrophages, Alveolar (PMID 32514536)
- [sodium arsenite results in increased abundance of Arsenic] which affects regulation of innate immune response, in Lung, Macrophages (PMID 32514536)
- [sodium arsenite results in increased abundance of Arsenic] which affects regulation of innate immune response, in Lung, Neutrophils (PMID 32514536)
- [sodium arsenite results in increased abundance of Arsenic] which affects regulation of innate immune response, in Lung, Killer Cells, Natural (PMID 32514536)
- [sodium arsenite results in increased abundance of Arsenic] which affects regulation of innate immune response, in Lung, Macrophages, Alveolar (PMID 32514536)
- Arsenic affects regulation of mitochondrial membrane permeability, in Hepatocytes, Cells, Cultured, Mitochondria (PMID 36117518)
- [Arsenic affects regulation of mitochondrial membrane permeability] which results in increased export of tetramethylrhodamine methyl ester, in Hepatocytes, Cells, Cultured, Mitochondria (PMID 36117518)
- [Arsenic affects regulation of mitochondrial membrane permeability] which results in increased uptake of fluorexon, in Hepatocytes, Cells, Cultured, Mitochondria (PMID 36117518)
- Arsenic affects regulation of mitochondrial membrane potential, in Thymus Gland, Thymocytes (PMID 27289040)
- Arsenic affects regulation of mitochondrial membrane potential, in Myoblasts, Cell Line, Mitochondria (PMID 32159786)
- RTKI cpd inhibits the reaction [Arsenic affects regulation of mitochondrial membrane potential], in Myoblasts, Cell Line, Mitochondria (PMID 32159786)
- Arsenic results in increased regulation of mitotic cell cycle, in Myoblasts, Cell Line (PMID 32159786)
- RTKI cpd inhibits the reaction [Arsenic results in increased regulation of mitotic cell cycle], in Myoblasts, Cell Line (PMID 32159786)
- [Arsenic affects regulation of triglyceride biosynthetic process] which results in increased abundance of Triglycerides, in Serum (PMID 39098089)
- Arsenic results in increased release of cytochrome c from mitochondria, in Hepatocytes, Cells, Cultured, Mitochondria (PMID 36117518)
- [Chlorogenic Acid affects response to arsenic-containing substance] which results in increased abundance of Arsenic, in Blood (PMID 37797956)
- [Chlorogenic Acid affects response to arsenic-containing substance] which results in increased abundance of Arsenic, in Liver (PMID 37797956)
- [Chlorogenic Acid affects response to arsenic-containing substance] which results in increased abundance of Arsenic, in Kidney (PMID 37797956)
- Curcumin inhibits the reaction [[sodium arsenite results in increased response to arsenic-containing substance] which results in increased uptake of Arsenic], in Liver (PMID 34272803)
- Curcumin inhibits the reaction [[sodium arsenite results in increased response to arsenic-containing substance] which results in increased uptake of Arsenic], in Kidney (PMID 34272803)
- [epigallocatechin gallate affects response to arsenic-containing substance] which results in increased abundance of Arsenic, in Liver (PMID 37797956)
- [epigallocatechin gallate affects response to arsenic-containing substance] which results in increased abundance of Arsenic, in Kidney (PMID 37797956)
- [Quercetin affects response to arsenic-containing substance] which results in increased abundance of Arsenic, in Blood (PMID 37797956)
- [Quercetin affects response to arsenic-containing substance] which results in increased abundance of Arsenic, in Liver (PMID 37797956)
- [Quercetin affects response to arsenic-containing substance] which results in increased abundance of Arsenic, in Kidney (PMID 37797956)
- [[Quercetin affects response to arsenic-containing substance] which results in increased abundance of Arsenic] which affects the abundance of Calcitriol, in Blood (PMID 37797956)
- [[Quercetin affects response to arsenic-containing substance] which results in increased abundance of Arsenic] which affects the abundance of Calcium, in Blood (PMID 37797956)
- [[Quercetin affects response to arsenic-containing substance] which results in increased abundance of Arsenic] which affects the expression of PTH protein, in Blood (PMID 37797956)
- [sodium arsenite results in increased abundance of Arsenic] which results in increased response to arsenic-containing substance, in Urine (PMID 30889423)
- [[sodium arsenite results in increased abundance of Arsenic] which results in increased response to arsenic-containing substance] which results in increased abundance of Cacodylic Acid, in Urine (PMID 30889423)
- [[sodium arsenite results in increased abundance of Arsenic] which results in increased response to arsenic-containing substance] which results in increased abundance of monomethylarsonic acid, in Urine (PMID 30889423)
- [sodium arsenite results in increased response to arsenic-containing substance] which results in increased uptake of Arsenic, in Liver (PMID 34272803)
- [sodium arsenite results in increased response to arsenic-containing substance] which results in increased uptake of Arsenic, in Kidney (PMID 34272803)
- [Streptozocin results in increased response to arsenic-containing substance] which results in increased abundance of Arsenic, in Hair (PMID 39675543)
- Arsenic affects serotonin metabolic process, in Serum (PMID 37888683)
- [Arsenic affects serotonin metabolic process] which results in increased abundance of N-acetylserotonin, in Serum (PMID 37888683)
- GW 4064 inhibits the reaction [[Arsenic affects serotonin metabolic process] which results in increased abundance of N-acetylserotonin], in Serum (PMID 37888683)
- Arsenic affects skin development, in Skin (PMID 38299738)
- Arsenic affects spermatogenesis, in Epididymis (PMID 37084658)
- biochanin A inhibits the reaction [[sodium arsenite results in increased abundance of Arsenic] which results in decreased sperm motility], in Epididymis (PMID 33410021)
- epigallocatechin gallate inhibits the reaction [[sodium arsenite results in increased abundance of Arsenic] which results in decreased sperm motility], in Epididymis (PMID 33410021)
- Phloretin inhibits the reaction [[sodium arsenite results in increased abundance of Arsenic] which results in decreased sperm motility], in Epididymis (PMID 33410021)
- [sodium arsenite results in increased abundance of Arsenic] which results in decreased sperm motility, in Epididymis (PMID 33410021)
- [Arsenic co-treated with Tetradecanoylphorbol Acetate co-treated with 9,10-Dimethyl-1,2-benzanthracene] results in decreased stem cell proliferation, in Keratinocytes, Stem Cells (PMID 38299738)
- [[Arsenic co-treated with Tetradecanoylphorbol Acetate co-treated with 9,10-Dimethyl-1,2-benzanthracene] results in decreased stem cell proliferation] which results in decreased expression of CD34 protein, in Keratinocytes, Stem Cells (PMID 38299738)
- Arsenic results in decreased stem cell proliferation, in Keratinocytes, Stem Cells (PMID 38299738)
- [Arsenic results in decreased stem cell proliferation] which results in decreased expression of CD34 protein, in Keratinocytes, Stem Cells (PMID 38299738)
- Arsenic affects steroid metabolic process, in Serum (PMID 37888683)
- [Arsenic affects steroid metabolic process] which results in increased abundance of 3-oxocholan-24-oic acid, in Serum (PMID 37888683)
- [Arsenic affects steroid metabolic process] which results in increased abundance of 7-ketolithocholic acid, in Serum (PMID 37888683)
- [Arsenic affects steroid metabolic process] which results in increased abundance of muricholic acid, in Serum (PMID 37888683)
- GW 4064 affects the reaction [[Arsenic affects steroid metabolic process] which results in increased abundance of 3-oxocholan-24-oic acid], in Serum (PMID 37888683)
- GW 4064 inhibits the reaction [[Arsenic affects steroid metabolic process] which results in increased abundance of 7-ketolithocholic acid], in Serum (PMID 37888683)
- GW 4064 inhibits the reaction [[Arsenic affects steroid metabolic process] which results in increased abundance of muricholic acid], in Serum (PMID 37888683)
- Arsenic affects superoxide dismutase activity, in Thymus Gland, Thymocytes (PMID 27289040)
- Arsenic results in decreased superoxide dismutase activity, in Testis (PMID 37084658)
- biochanin A inhibits the reaction [[sodium arsenite results in increased abundance of Arsenic] which results in decreased superoxide dismutase activity], in Brain (PMID 33410021)
- [Dietary Fats co-treated with Arsenic] results in increased superoxide dismutase activity, in Lung (PMID 29741077)
- epigallocatechin gallate inhibits the reaction [[sodium arsenite results in increased abundance of Arsenic] which results in decreased superoxide dismutase activity], in Testis (PMID 33410021)
- epigallocatechin gallate inhibits the reaction [[sodium arsenite results in increased abundance of Arsenic] which results in decreased superoxide dismutase activity], in Brain (PMID 33410021)
- epigallocatechin gallate inhibits the reaction [[sodium arsenite results in increased abundance of Arsenic] which results in decreased superoxide dismutase activity], in Liver (PMID 31350662)
- epigallocatechin gallate inhibits the reaction [[sodium arsenite results in increased abundance of Arsenic] which results in decreased superoxide dismutase activity], in Kidney (PMID 31350662)
- ferulic acid inhibits the reaction [[sodium arsenite results in increased abundance of Arsenic] which results in decreased superoxide dismutase activity], in Colon (PMID 38881217)
- Glutathione inhibits the reaction [[sodium arsenite results in increased abundance of Arsenic] which results in decreased superoxide dismutase activity], in Serum (PMID 36689145)
- Phloretin inhibits the reaction [[sodium arsenite results in increased abundance of Arsenic] which results in decreased superoxide dismutase activity], in Brain (PMID 33410021)
- salvianolic acid A inhibits the reaction [[sodium arsenite results in increased abundance of Arsenic] which results in decreased superoxide dismutase activity], in Tissues (PMID 37879473)
- [[sodium arsenite results in increased abundance of Arsenic] co-treated with [Sodium Fluoride results in increased abundance of Fluorides]] results in decreased superoxide dismutase activity, in Sertoli Cells, Cell Line (PMID 35714946)
- [sodium arsenite results in increased abundance of Arsenic] which results in decreased superoxide dismutase activity, in Testis (PMID 33410021)
- [sodium arsenite results in increased abundance of Arsenic] which results in decreased superoxide dismutase activity, in Lung (PMID 33410021)
- [sodium arsenite results in increased abundance of Arsenic] which results in decreased superoxide dismutase activity, in Brain (PMID 33410021)
- [sodium arsenite results in increased abundance of Arsenic] which results in decreased superoxide dismutase activity, in Liver (PMID 31350662)
- [sodium arsenite results in increased abundance of Arsenic] which results in decreased superoxide dismutase activity, in Kidney (PMID 31350662, 33148380)
- [sodium arsenite results in increased abundance of Arsenic] which results in decreased superoxide dismutase activity, in Leydig Cells, Cell Line (PMID 35714946)
- [sodium arsenite results in increased abundance of Arsenic] which results in decreased superoxide dismutase activity, in Serum (PMID 36689145)
- [sodium arsenite results in increased abundance of Arsenic] which results in decreased superoxide dismutase activity, in Colon (PMID 38881217)
- [sodium arsenite results in increased abundance of Arsenic] which results in decreased superoxide dismutase activity, in Tissues (PMID 37879473)
- [sodium arsenite results in increased abundance of Arsenic] which results in decreased telopode, in Intestines (PMID 35378173)
- Arsenic results in decreased tissue homeostasis, in Intestines (PMID 31309260)
- [Arsenic results in decreased tissue homeostasis] which results in increased export of ALB protein, in Intestines (PMID 31309260)
- Arsenic affects triglyceride metabolic process, in Liver (PMID 36463740)
- [Arsenic affects triglyceride metabolic process] which results in increased abundance of Triglycerides, in Liver (PMID 36463740)
- [Cadmium co-treated with Arsenic co-treated with Mercury co-treated with Diclofenac co-treated with flumequine] affects triglyceride metabolic process, in Plasma (PMID 38945390)
- [[Cadmium co-treated with Arsenic co-treated with Mercury co-treated with Diclofenac co-treated with flumequine] affects triglyceride metabolic process] which results in decreased abundance of Triglycerides, in Plasma (PMID 38945390)
- [Cadmium co-treated with Arsenic co-treated with Mercury co-treated with Diclofenac co-treated with flumequine] affects urea metabolic process, in Plasma (PMID 38945390)
- [[Cadmium co-treated with Arsenic co-treated with Mercury co-treated with Diclofenac co-treated with flumequine] affects urea metabolic process] which results in increased abundance of Urea, in Plasma (PMID 38945390)
- [sodium arsenite results in increased abundance of Arsenic] which affects urea metabolic process, in Serum (PMID 37879473)
- [[sodium arsenite results in increased abundance of Arsenic] which affects urea metabolic process] which results in increased abundance of Urea, in Serum (PMID 37879473)
- Sodium Selenite inhibits the reaction [[[Cadmium co-treated with Arsenic co-treated with Mercury co-treated with Diclofenac co-treated with flumequine] affects urea metabolic process] which results in increased abundance of Urea], in Plasma (PMID 38945390)
- [[lead acetate results in increased abundance of Lead] co-treated with [sodium arsenite results in increased abundance of Arsenic]] results in increased vacuole organization, in Sertoli Cells, Cell Line, Transformed (PMID 38157908)
- Arsenic results in increased wound healing, spreading of cells, in Skin (PMID 38299738)
- U 0126 inhibits the reaction [Arsenic results in increased wound healing, spreading of cells], in Skin (PMID 38299738)
- [Arsenic binds to GATA1 protein] which results in decreased zinc ion binding, in Bone Marrow, Erythroid Cells, Cells, Cultured (PMID 33149232)
- [Arsenic binds to GATA1 protein] which results in decreased zinc ion binding, in Bone Marrow Cells (PMID 33149232)
